# tuliposide B-converting enzyme
KEGG ortholog K20507
Symbol: TCEB
EC: 4.2.99.23

## Functional classification
  KEGG Orthology (KO) > Not Included in Pathway or Brite > Unclassified: metabolism > Enzymes with EC numbers
  Enzymes > 4. Lyases > 4.2  Carbon-oxygen lyases > 4.2.99  Other carbon-oxygen lyases > 4.2.99.23  tuliposide B-converting enzyme

## References
  Nomura T et al. Molecular identification of tuliposide B-converting enzyme: a lactone-forming carboxylesterase from the pollen of tulip. Plant J 83:252-62 (2015) doi:10.1111/tpj.12883
